microRNA: hsa-miR-202-3p
Species: Homo sapiens
Database: DIANA-TarBase

Experimentally supported targets (58):
- AFF4 (ALF transcription elongation factor 4)
- ANKRD52 (ankyrin repeat domain 52)
- ARHGEF17 (Rho guanine nucleotide exchange factor 17)
- BIRC6 (baculoviral IAP repeat containing 6)
- BLCAP (BLCAP apoptosis inducing factor)
- CAD (carbamoyl-phosphate synthetase 2, aspartate transcarbamylase, and dihydroorotase)
- CALU (calumenin)
- CAND1 (cullin associated and neddylation dissociated 1)
- CCND1 (cyclin D1)
- CNOT1 (CCR4-NOT transcription complex subunit 1)
- CNST (consortin, connexin sorting protein)
- CREB3L2 (cAMP responsive element binding protein 3 like 2)
- CXCL5 (C-X-C motif chemokine ligand 5)
- CYTH3 (cytohesin 3)
- DHRS7 (dehydrogenase/reductase 7)
- DMXL2 (Dmx like 2)
- ELK3 (ETS transcription factor ELK3)
- EYA3 (EYA transcriptional coactivator and phosphatase 3)
- FOXP1 (forkhead box P1)
- FYN (FYN proto-oncogene, Src family tyrosine kinase)
- FZD2 (frizzled class receptor 2)
- GMPS (guanosine monophosphate synthase)
- HAS2 (hyaluronan synthase 2)
- HMGA2 (high mobility group AT-hook 2)
- HSP90B1 (heat shock protein 90 beta family member 1)
- HSPA8 (heat shock protein family A (Hsp70) member 8)
- IP6K2 (inositol hexakisphosphate kinase 2)
- ITPRID2 (ITPR interacting domain containing 2)
- ITSN2 (intersectin 2)
- KIF2A (kinesin family member 2A)
- KLHDC3 (kelch domain containing 3)
- LCOR (ligand dependent nuclear receptor corepressor)
- LRRC8C (leucine rich repeat containing 8 VRAC subunit C)
- MED6 (mediator complex subunit 6)
- NCOA4 (nuclear receptor coactivator 4)
- PPP1R12A (protein phosphatase 1 regulatory subunit 12A)
- PRKDC (protein kinase, DNA-activated, catalytic subunit)
- PTP4A2 (protein tyrosine phosphatase 4A2)
- RANBP2 (RAN binding protein 2)
- RB1 (RB transcriptional corepressor 1)
- RBFOX2 (RNA binding fox-1 homolog 2)
- REV3L (REV3 like, DNA directed polymerase zeta catalytic subunit)
- RIF1 (replication timing regulatory factor 1)
- RNF139 (ring finger protein 139)
- ROR1 (ROR family WNT receptor 1)
- SDF2 (stromal cell derived factor 2)
- SNX33 (sorting nexin 33)
- SRGN (serglycin)
- TMEM132B (transmembrane protein 132B)
- TOR1AIP1 (torsin 1A interacting protein 1)
- TRIB1 (tribbles pseudokinase 1)
- UBAP2L (ubiquitin associated protein 2 like)
- VAMP3 (vesicle associated membrane protein 3)
- ZFHX4 (zinc finger homeobox 4)
- ZFP36L1 (ZFP36 like 1 zinc finger CCCH-type)
- ZFR (zinc finger RNA binding protein)
- ZNF507 (zinc finger protein 507)
- ZNF644 (zinc finger protein 644)
